EC 2.7.4.3: adenylate kinase (BRENDA) (part 5 of 7)

Oliver, S.N.; Tiessen, A.; Fernie, A.R.; Geigenberger, P. Decreased expression of plastidial adenylate kinase in potato tubers results in an enhanced rate of respiration and a stimulation of starch synthesis that is attributable to post-translational redox-activation of ADP-glucose pyrophosphorylase (2008), J. Exp. Bot., 59, 315-325.
Organisms: Solanum tuberosum
Localisation: plastid (decreased expression in growing tubers leads to increased rates of respiratory oxygen consumption and increased carbon fluxes into starch. Increased rates of starch synthesis are accompanied by post-translational redox-activation of ADP-glucose diphosphorylase, while there are no substantial changes in metabolic intermediates or sugar levels)
Source tissue: tuber
Variants: transgenic plants containing a construct with an antisense fragment of the plastidial adenylate kinase gene. Decreased expression in growing tubers leads to increased rates of respiratory oxygen consumption and increased carbon fluxes into starch. Increased rates of starch synthesis are accompanied by post-translational redox-activation of ADP-glucose diphosphorylase, while there are no substantial changes in metabolic intermediates or sugar levels

Gavel, O.Y.; Bursakov, S.A.; Di Rocco, G.; Trincao, J.; Pickering, I.J.; George, G.N.; Calvete, J.J.; Shnyrov, V.L.; Brondino, C.D.; Pereira, A.S.; Lampreia, J.; Tavares, P.; Moura, J.J.; Moura, I. A new type of metal-binding site in cobalt- and zinc-containing adenylate kinases isolated from sulfate-reducers Desulfovibrio gigas and Desulfovibrio desulfuricans ATCC 27774 (2008), J. Inorg. Biochem., 102, 1380-1395.
Organisms: Desulfovibrio desulfuricans, Megalodesulfovibrio gigas
Substrates and products: ADP <=> AMP + ATP [Desulfovibrio desulfuricans, Megalodesulfovibrio gigas]
Metals and ions: Cobalt (0.3 mol of cobalt and 0.1 mol of zinc per mol of protein) [Desulfovibrio desulfuricans]; Cobalt (0.4 mol of cobalt and 0.3 mol of zinc per mol of protein. Presence of three sulfydryl groups of cysteines potentially bound to Co2+ or Zn2+. Bound Zn2+ or Co2+ is clearly present in the LID domain and tetrahedrally coordinated to 129Cys, 135His, 151Cys, and 154Cys. Site 129Cys-X5-His-X15-Cys-X2-Cys is responsible for chelating zinc or cobalt) [Megalodesulfovibrio gigas]; Zinc (0.3 mol of cobalt and 0.1 mol of zinc per mol of protein) [Desulfovibrio desulfuricans]; Zinc (0.4 mol of cobalt and 0.3 mol of zinc per mol of protein. Presence of three sulfydryl groups of cysteines potentially bound to Co2+ or Zn2+. Bound Zn2+ or Co2+ is clearly present in the LID domain and tetrahedrally coordinated to 129Cys, 135His, 151Cys, and 154Cys. Site 129Cys-X5-His-X15-Cys-X2-Cys is responsible for chelating zinc or cobalt) [Megalodesulfovibrio gigas]
Inhibitors (-): KCl (no inhibitory up to 150 mM, 65% residual activity at 700 mM) [Desulfovibrio desulfuricans]; KCl (not inhibitory up to 150 mM, 65% residual activity at 700 mM) [Megalodesulfovibrio gigas]
Specific activity: 1560 µmol/min/mg (apoenzyme, pH 7.4, 30°C) [Megalodesulfovibrio gigas]; 1640 µmol/min/mg (ATP formation, pH 7.4, 30°C) [Desulfovibrio desulfuricans]; 1980 µmol/min/mg (fully zinc-substitued form, pH 7.4, 30°C) [Megalodesulfovibrio gigas]; 2020 µmol/min/mg (native form, pH 7.4, 30°C) [Megalodesulfovibrio gigas]; 2170 µmol/min/mg (fully cobalt-substitued form, pH 7.4, 30°C) [Megalodesulfovibrio gigas]
Subunits: monomer (1 * 24500, SDS-PAGE, 1 * 24700, electrospray mass spectrometry, 1 * 24500, calculated) [Megalodesulfovibrio gigas]; monomer (1 * 25500, SDS-PAGE, 1 * 24800, electrospray mass spectrometry) [Desulfovibrio desulfuricans]
Molecular weight: 24500 Da (1 * 24500, SDS-PAGE, 1 * 24700, electrospray mass spectrometry, 1 * 24500, calculated) [Megalodesulfovibrio gigas]; 24700 Da (1 * 24500, SDS-PAGE, 1 * 24700, electrospray mass spectrometry, 1 * 24500, calculated) [Megalodesulfovibrio gigas]; 24800 Da (1 * 25500, SDS-PAGE, 1 * 24800, electrospray mass spectrometry) [Desulfovibrio desulfuricans]; 25500 Da (1 * 25500, SDS-PAGE, 1 * 24800, electrospray mass spectrometry) [Desulfovibrio desulfuricans]; 26000 Da (gel filtration) [Desulfovibrio desulfuricans, Megalodesulfovibrio gigas]
pH optimum: 6 (ADP formation) [Desulfovibrio desulfuricans]
pH range: 5.8-6.5 (direction of ADP formation) [Megalodesulfovibrio gigas]; 7.5-9 (direction of ATP formation) [Megalodesulfovibrio gigas]
pH stability: 4.8-11 (stable within) [Desulfovibrio desulfuricans, Megalodesulfovibrio gigas]

Whitford, P.C.; Miyashita, O.; Levy, Y.; Onuchic, J.N. Conformational transitions of adenylate kinase: switching by cracking (2007), J. Mol. Biol., 366, 1661-1671.
Organisms: Escherichia coli
Protein: adk (P69441)
Reaction and mechanism: ATP + AMP = 2 ADP (coarse-grained models and nonlinear normal mode analysis. Intrinsic structural fluctuations dominate LID domain motion, whereas ligand-protein interactions and local unfolding are more important during NMP domain motion. LID-NMP domain interactions are indispensable for efficient catalysis. LID domain motion precedes NMP domain motion, during both opening and closing, providing mechanistic explanation for the observed 1:1:1 correspondence between LID domain closure, NMP domain closure, and substrate turnover)
Crystal structure: coarse-grained models and nonlinear normal mode analysis. Intrinsic structural fluctuations dominate LID domain motion, whereas ligand-protein interactions and local unfolding are more important during NMP domain motion. LID-NMP domain interactions are indispensable for efficient catalysis. LID domain motion precedes NMP domain motion, during both opening and closing, providing mechanistic explanation for the observed 1:1:1 correspondence between LID domain closure, NMP domain closure, and substrate turnover

Tuezuen, E.; Rossi, J.E.; Karner, S.F.; Centurion, A.F.; Dalmau, J. Adenylate kinase 5 autoimmunity in treatment refractory limbic encephalitis (2007), J. Neuroimmunol., 186, 177-180.
Organisms: Homo sapiens
Protein: patients with limbic encephalitis refractory to corticosteroids, IVIg and plasma exchange
Application: medicine (study on patients with limbic encephalitis refractory to corticosteroids, IVIg and plasma exchange. Both patients have serum/cerebrospinal fluid antibodies recognizing brain autoantigen adenylate kinase 5)

Lange, P.R.; Geserick, C.; Tischendorf, G.; Zrenner, R. Functions of chloroplastic adenylate kinases in Arabidopsis (2008), Plant Physiol., 146, 492-504.
Organisms: Arabidopsis thaliana
Protein: At5g35170 (Q8VYL1), At5g47840 (Q9FIJ7) (At5g35170 (Q8VYL1): isoform Amk5; At5g47840 (Q9FIJ7): isoform Amk2)
Localisation: chloroplast; chloroplast (isoforms AMK2 and AMK5); cytosol (isoforms AMK3 and AMK4); mitochondrion (isofrms AMK21and AMK7); isoforms AMK1 to AMK5 are much higher expressed than AMK6, while AMK7 is at the detection limit
Variants: T-DNA insertion mutant. Developing siliques of heterozygous parents contain approximately 25% pale and approximately 75% green seeds. Embryos dissected out of these seeds have a pale green to white color, whitish embryos are homozygous amk2 mutants. Homozygous amk2 seedlings are bleached and strongly retarded in growth. Amk2 heterozygous plants show significantly reduced expression of genes involved in purine de novo synthesis such as PurA, PurB, PurC, PurL, and PurM. Total adenylate kinase activity is reduced by 21% in for ATP formation and 37% for ADP formation; T-DNA insertion mutants show no phenotype, but significantly increased expression of genes involved in adenine salvage such as Apt1 to Apt5, and Adk1 and Adk2. Also, the PRS genes, responsible for supplying phosphoribosyl diphosphate are significantly induced. 2.5fold increase in expression of isoform Amk2

Johansson, M.; Hammargren, J.; Uppsaell, E.; MacKenzie, A.; Knorpp, C. The activities of nucleoside diphosphate kinase and adenylate kinase are influenced by their interaction (2008), Plant Sci., 174, 192-199.
Organisms: Arabidopsis thaliana
Protein: ADK1 (O82514) (isoform AK1)
Natural substrates and products: interaction between mitochondrial adenylate kinase and nucleoside diphosphate kinase. Adenylate kinase stimulates nucleoside diphosphate kinase activity, whereas nucleoside diphosphate kinase inhibits adenylate kinase activity. the net effect may be unchanged ADP production albeit with different rates of substrate consumption
Localisation: mitochondrion (most highly expressed isoform AK1)
Subunits: interaction between mitochondrial adenylate kinase and nucleoside diphosphate kinase. Adenylate kinase stimulates nucleoside diphosphate kinase activity, whereas nucleoside diphosphate kinase inhibits adenylate kinase activity. The net effect may be unchanged ADP production albeit with different rates of substrate consumption
Cloning: expression in Escherichia coli

Arora, K.; Brooks, C.L. Large-scale allosteric conformational transitions of adenylate kinase appear to involve a population-shift mechanism (2007), Proc. Natl. Acad. Sci. USA, 104, 18496-18501.
Organisms: Escherichia coli
Protein: adk (P69441)
Crystal structure: analysis of atomically detailed conformational transition pathway of adenylate kinase in the absence and presence of an inhibitor. In the ligand-free state, there is no significant barrier separating the open and closed conformations. The enzyme samples near closed conformations, even in the absence of its substrate. The ligand binding event occurs late, toward the closed state, and transforms the free energy landscape. In the ligand-bound state, the closed conformation is energetically most favored with a large barrier to opening

Counago, R.; Wilson, C.J.; Pena, M.I.; Wittung-Stafshede, P.; Shamoo, Y. An adaptive mutation in adenylate kinase that increases organismal fitness is linked to stability-activity trade-offs (2008), Protein Eng. Des. Sel., 21, 19-27.
Organisms: Bacillus subtilis
Protein: adk (P16304)
Substrates and products: AMP + ATP -> ADP
KM: 0.011 mM for AMP (wild-type, pH 7.2, 27°C); 0.013 mM for AMP (mutant Q199R, pH 7.2, 27°C); 0.016 mM for AMP (wild-type, pH 7.2, 35°C); 0.024 mM for AMP (mutant Q199R, pH 7.2, 35°C); 0.026 mM for AMP (wild-type, pH 7.2, 45°C); 0.046 mM for AMP (mutant Q199R, pH 7.2, 45°C); 0.048 mM for AMP (wild-type, pH 7.2, 55°C); 0.07 mM for AMP (wild-type, pH 7.2, 60°C); 0.094 mM for AMP (mutant Q199R, pH 7.2, 55°C); 0.11 mM for AMP (mutant Q199R, pH 7.2, 60°C)
kcat: 0.015 s-1 for AMP (mutant Q199R, pH 7.2, 27°C); 0.035 s-1 for AMP (mutant Q199R, pH 7.2, 35°C); 0.035 s-1 for AMP (wild-type, pH 7.2, 27°C); 0.053 s-1 for AMP (wild-type, pH 7.2, 35°C); 0.06 s-1 for AMP (mutant Q199R, pH 7.2, 45°C); 0.073 s-1 for AMP (wild-type, pH 7.2, 45°C); 0.1 s-1 for AMP (wild-type, pH 7.2, 55°C); 0.13 s-1 for AMP (mutant Q199R, pH 7.2, 55°C); 0.135 s-1 for AMP (wild-type, pH 7.2, 60°C); 0.19 s-1 for AMP (mutant Q199R, pH 7.2, 60°C)
Variants: Q199R (modest increase in stability, 3 degrees increase in melting temperature. At temperatures of 20°C to 45°C, 50% loss of activity, with subsequent increase at higher temperatures. rigidification of he overall structure through stabilization of a polypeptide loop containing R199 that is part of the ATP-binding site)

Nguyen, P.Q.; Liu, S.; Thompson, J.C.; Silberg, J.J. Thermostability promotes the cooperative function of split adenylate kinases (2008), Protein Eng. Des. Sel., 21, 303-310.
Organisms: Bacillus subtilis, Thermotoga neapolitana
Protein: adk (P16304) [Bacillus subtilis]
Variants: functional complemetation of temperature-sensitive Escherichia coli mutant by concomitant expression of isolated N-terminus, amino acids 179 and C-terminus, amino acids 80220. Reconstituted enzyme has 17fold lower activity compared with full-length native enzyme [Thermotoga neapolitana]; no functional complemetation of temperature-sensitive Escherichia coli mutant by concomitant expression of isolated N-terminus, amino acids 1-76 and C-terminus, amino acids 77-217. Weak complementation after fusion with polypeptides that strongly associate [Bacillus subtilis]; Q16L/Q199R (thermostabilization of full-length protein. Cells harboring the mutant fragment pair with concomitant expression of isolated N-terminus, amino acids 1-76 and C-terminus, amino acids 77-217 show weak complementation of Escherichia coli mutant after fusion with polypeptides that strongly associate) [Bacillus subtilis]

Doran, P.; OConnell, K.; Gannon, J.; Kavanagh, M.; Ohlendieck, K. Opposite pathobiochemical fate of pyruvate kinase and adenylate kinase in aged rat skeletal muscle as revealed by proteomic DIGE analysis (2008), Proteomics, 8, 364-377.
Organisms: Rattus norvegicus
Source tissue: skeletal muscle (in contrast to decreased levels of pyruvate kinase, enolase and phosphofructokinase, the mitochondrial ATP synthase, succinate dehydrogenase, malate dehydrogenase, isocitrate dehydrogenase and adenylate kinase are increased in senescent fibres)
Application: medicine (in contrast to decreased levels of pyruvate kinase, enolase and phosphofructokinase, the mitochondrial ATP synthase, succinate dehydrogenase, malate dehydrogenase, isocitrate dehydrogenase and adenylate kinase are increased in senescent fibres)

Kubitzki, M.B.; de Groot, B.L. The atomistic mechanism of conformational transition in adenylate kinase: a TEE-REX molecular dynamics study (2008), Structure, 16, 1175-1182.
Organisms: Escherichia coli
Crystal structure: atomistic molecular dynamics simulation of the complete conformational transition. Starting from the closed conformation, half-opening of the AMP-binding domain precedes a partially correlated opening of the LID and AMP-binding domain, defining the second phase. A highly stable salt bridge D118-K136 at the LID-CORE interface, contributing substantially to the total nonbonded LID-CORE interactions, is a major factor that stabilizes the open conformation

Davlieva, M.; Shamoo, Y. Structure and biochemical characterization of an adenylate kinase originating from the psychrophilic organism Marinibacillus marinus (2009), Acta Crystallogr. Sect. F, 65, 751-756.
Organisms: Jeotgalibacillus marinus
Protein: adk (Q6B341) (strain ATCC 29841)
Substrates and products: ATP + AMP -> ADP + ADP
Inhibitors (-): P1,P5-di(adenosine-5')pentaphosphate
KM: 0.0018 mM for ATP (at 30°C, in 25 mM phosphate buffer pH 7.2, 5 mM MgCl2, 6 5mM KCl); 0.002 mM for ATP (at 22°C, in 25 mM phosphate buffer pH 7.2, 5 mM MgCl2, 65 mM KCl); 0.002 mM for ATP (at 40°C, in 25 mM phosphate buffer pH 7.2, 5 mM MgCl2, 65 mM KCl); 0.0214 mM for AMP (at 22°C, in 25 mM phosphate buffer pH 7.2, 5 mM MgCl2, 65 mM KCl); 0.0216 mM for AMP (at 40°C, in 25 mM phosphate buffer pH 7.2, 5 mM MgCl2, 65 mM KCl); 0.024 mM for AMP (at 30°C, in 25 mM phosphate buffer pH 7.2, 5 mM MgCl2, 65 mM KCl)
Crystal structure: with the inhibitor P1,P5-di(adenosine-5')-pentaphosphate bound to the active site, sitting drop vapor diffusion method, using 1.5 M sodium citrate pH 6.5, 150 mM sodium chloride, 0.5% n-dodecyl-N,N-dimethylamine-N-oxide, at 10°C
Cloning: expressed in Escherichia coli Rosetta cells
Purification: Q-XL Sepharose column chromatography, Affi-Gel Blue resin column chromatography, and Superdex-200 gel filtration

Kladova, A.V.; Gavel, O.Y.; Mukhopaadhyay, A.; Boer, D.R.; Teixeira, S.; Shnyrov, V.L.; Moura, I.; Moura, J.J.; Romao, M.J.; Trincao, J.; Bursakov, S.A. Cobalt-, zinc- and iron-bound forms of adenylate kinase (AK) from the sulfate-reducing bacterium Desulfovibrio gigas: purification, crystallization and preliminary X-ray diffraction analysis (2009), Acta Crystallogr. Sect. F, 65, 926-929.
Organisms: Megalodesulfovibrio gigas
Protein: ak (C7U112)
Substrates and products: ATP + AMP <=> ADP + ADP
Metals and ions: Zn2+ (the native enzyme contains 0.03 mol zinc per mole of protein)
Crystal structure: native enzyme in complex with Zn2+, recombinant enzymes in complex with Fe2+ or Co2+, hanging drop vapor diffusion method, using 0.2 M sodium/potassium tartrate, 0.1 M MES pH 6.5 and 20% (w/v) PEG 8K
Cloning: expressed in Escherichia coli BL21(DE3) cells
Purification: ammonium sulfate precipitation, Blue Sepharose column chromatography, and Superdex 75 gel filtration
Names used: ATP:AMP phosphotransferase

Liu, Y.; Schanze, K.S. Conjugated polyelectrolyte based real-time fluorescence assay for adenylate kinase (2009), Anal. Chem., 81, 231-239.
Organisms: Oryctolagus cuniculus
Substrates and products: ATP + AMP <=> ADP + ADP (the adenylate kinase-catalyzed reaction requires a nucleotide complexed with Mg2+ as one substrate and a free nucleotide as the second substrate)
Metals and ions: Mg2+ (the adenylate kinase-catalyzed reaction requires a nucleotide complexed with Mg2+ as one substrate and a free nucleotide as the second substrate, maximum enzyme activity when [Mg2+]/[ATP] equals 1)
Inhibitors (-): Ag+ (Ag+ inhibits the adenylate kinase activity from 20% to 60% when its concentration varies from 0.01 to 0.5 mM); Mg2+ (strong inhibition in catalyzed reaction is observed when Mg2+concentration is in excess)
Source tissue: muscle
Names used: adenosine 5'-triphosphate:adenosine 5'-monophosphate phosphotransferase; ADK; ATP:AMP phosphotransferase

Liu, R.; Xu, H.; Wei, Z.; Wang, Y.; Lin, Y.; Gong, W. Crystal structure of human adenylate kinase 4 (L171P) suggests the role of hinge region in protein domain motion (2009), Biochem. Biophys. Res. Commun., 379, 92-97.
Organisms: Homo sapiens
Protein: AK4 (P27144)
Substrates and products: ATP + AMP -> ADP + ADP
Function: physiological function (adenylate kinase 4 is a unique member of the adenylate kinases family which shows no enzymatic activity in vitro)
Variants: L171P (the mutation dramatically changes the orientation of the LID domain, which can be described as a twisted and closed conformation in contrast to the open and closed conformations in other adenylate kinases)
Crystal structure: mutant enzyme L171P, hanging drop vapor diffusion method, 4°C under conditions of 1.22-1.28 M (NH4)2SO4 and 0.1 M Tris-HCl, pH 8.5
Cloning: expressed in Escherichia coli BL21(DE3) cells
Purification: Sepharose column chromatography and Superdex 75 gel filtration
Names used: adenylate kinase 4; AK4

Krishnamurthy, H.; Munro, K.; Yan, H.; Vieille, C. Dynamics in Thermotoga neapolitana adenylate kinase: 15N relaxation and hydrogen-deuterium exchange studies of a hyperthermophilic enzyme highly active at 30°C (2009), Biochemistry, 48, 2723-2739.
Organisms: Escherichia coli, Thermotoga neapolitana
Substrates and products: ATP + AMP <=> ADP + ADP [Escherichia coli, Thermotoga neapolitana]
Metals and ions: Mg2+ (required for activity) [Escherichia coli, Thermotoga neapolitana]
Inhibitors (-): P1,P5-di(adenosine-5') pentaphosphate [Escherichia coli, Thermotoga neapolitana]
Temperature optimum: 30 °C (highly active at 30°C) [Escherichia coli, Thermotoga neapolitana]
Thermal stability: 52 °C (the melting temperature of the free enzyme is at 52°C) [Escherichia coli]; 99 °C (the melting temperature of the free enzyme is at 99°C) [Thermotoga neapolitana]
Cloning: expressed in Escherichia coli BL21(DE3) cells [Thermotoga neapolitana]
Purification: ammonium sulfate fractionation and Q-Sepharose column chromatography [Escherichia coli, Thermotoga neapolitana]

Thompson, A.A.; Zou, A.; Yan, J.; Duggal, R.; Hao, W.; Molina, D.; Cronin, C.N.; Wells, P.A. Biochemical characterization of recombinant hepatitis C virus nonstructural protein 4B: evidence for ATP/GTP hydrolysis and adenylate kinase activity (2009), Biochemistry, 48, 906-916.
Organisms: Hepacivirus C
Substrates and products: ATP + AMP -> ADP + ADP (in addition to the hydrolysis of NTP and NDP substrates, adenylate kinase activity is detected in purified preparations of nonstructural protein 4B with the reverse reaction ADP + ADP -> ATP + AMP, yielding a larger kcat compared to that of the forward reaction ATP + AMP -> ADP + ADP)
Cloning: expressed in in Sf9 insect cells
Names used: nonstructural protein 4B (possesses both adenylate kinase activity and nucleotide hydrolase activity); NS4B

Pontiggia, F.; Zen, A.; Micheletti, C. Small- and large-scale conformational changes of adenylate kinase: a molecular dynamics study of the subdomain motion and mechanics (2008), Biophys. J., 95, 5901-5912.
Organisms: Escherichia coli
Substrates and products: ATP + AMP <=> ADP + ADP
Names used: ADK; AKE

Fujisawa, K.; Murakami, R.; Horiguchi, T.; Noma, T. Adenylate kinase isozyme 2 is essential for growth and development of Drosophila melanogaster (2009), Comp. Biochem. Physiol. B, 153, 29-38.
Organisms: Drosophila melanogaster
Protein: Ak2 (Q9U915)
Substrates and products: ATP + AMP -> ADP + ADP
Inhibitors (-): not inhibited by N-ethylmaleimide
Function: malfunction (although homozygous adenylate kinsase 2 mutated embryos develop without any visible defects, their growth ceases and they die before reaching the third instar larval stage); physiological function (maternally provided adenylate kianse 2 is sufficient for embryonic development, adenylate kinase 2 plays a critical role in adenine nucleotide metabolism in the mitochondrial intermembrane space and is essential for growth in Drosophila melanogaster)
Localisation: mitochondrion (localized in the mitochondrial intermembrane space)
Source tissue: egg; embryo
Molecular weight: 27000 Da (SDS-PAGE)
Cloning: expressed in Escherichia coli
Names used: adenylate kinase isozyme 2; AK2 (isozyme); ATP:AMP phosphotransferase; DAK2

Chen, B.; Sysoeva, T.A.; Chowdhury, S.; Guo, L.; Nixon, B.T. ADPase activity of recombinantly expressed thermotolerant ATPases may be caused by copurification of adenylate kinase of Escherichia coli (2009), FEBS J., 276, 807-815.
Organisms: Escherichia coli
Substrates and products: ATP + AMP -> ADP + ADP
Temperature optimum: 50 °C (around 50°C)

Solaroli, N.; Panayiotou, C.; Johansson, M.; Karlsson, A. Identification of two active functional domains of human adenylate kinase 5 (2009), FEBS Lett., 583, 2872-2876.
Organisms: Homo sapiens
Protein: AK5 (Q9Y6K8)
Substrates and products: ATP + AMP -> ADP + ADP (adenylate kinase 5 domain AK5p1, at the assay conditions used, and at lower concentrations of substrate, AK5p1 shows generally a higher affinity for AMP compared to dAMP); ATP + CMP -> ADP + CDP (adenylate kinase 5 domain AK5p1, the relative efficiency of CMP is about 15% compared to AMP); ATP + dAMP -> ADP + dADP (adenylate kinase 5 domain AK5p1); ATP + dCMP -> ADP + dCDP (adenylate kinase 5 domain AK5p1, the relative efficiency of dCMP is about 15% compared to AMP); AK5p1 phosphorylates AMP, CMP, dAMP and dCMP with ATP or GTP as phosphate donors, AK5p2 phosphorylates AMP, CMP and dAMP when ATP is used as phosphate donor and AMP, CMP and dCMP with GTP as phosphate donor, AK5p2 cannot phosphorylate dAMP in the presence of GTP
KM: 0.172 mM for AMP (adenylate kinase 5 domain AK5p1, with ATP as phosphate donor); 2 mM for dAMP (Km above 2.0 mM, adenylate kinase 5 domain AK5p1, with ATP as phosphate donor)
Localisation: cytosol; nucleus
Cloning: expressed in Escherichia coli Rosetta (DE3) cells
Purification: TALON metal affinity resin column chromatography
Names used: adenylate kinase 5 (isozyme, human AK5 has two separate functional domains both having enzymatic activity); AK5 (isozyme); AK5p1 (domain of adenylate kinase 5, human AK5 has two separate functional domains both having enzymatic activity); AK5p2 (domain of adenylate kinase 5, human AK5 has two separate functional domains both having enzymatic activity)

Panayiotou, C.; Solaroli, N.; Johansson, M.; Karlsson, A. Evidence of an intact N-terminal translocation sequence of human mitochondrial adenylate kinase 4 (2010), Int. J. Biochem. Cell Biol., 42, 62-69.
Organisms: Homo sapiens
Protein: AK4 (P27144)
Substrates and products: ATP + AMP -> ADP + ADP (adenylate kinase 4 shows slightly lower efficiency for the phosphorylation of AMP with ATP compared to the phosphorylation of AMP with GTP); ATP + CMP -> ADP + CDP (phosphorylation of CMP is also detected but to a lesser extend); ATP + dAMP -> ADP + dADP (dAMP is the poorest substrate); GTP + AMP -> GDP + ADP (isozyme adenylate kinase 4 shows its highest efficiency when phosphorylating AMP with GTP, when GTP is used as phosphate donor only AMP is clearly phosphorylated and the phosphorylation efficiency for dAMP, CMP and dCMP is very low); adenylate kinase 4 catalyzes the phosphorylation of AMP, dAMP,CMPand dCMP with ATP or GTP as phosphate donors and also phosphorylates AMP with UTP as phosphate donor
KM: 0.0014 mM for AMP (recombinant adenylate kinase 4, using GTP as cosubstrate); 0.0053 mM for AMP (recombinant adenylate kinase 4, using ATP as cosubstrate); 0.507 mM for dAMP (recombinant adenylate kinase 4, using ATP as cosubstrate)
Localisation: mitochondrion
Variants: K4G (when the amino acid residue is mutated, the protein is imported in mitochondria); K4G/R7G (when both amino acid residues are mutated simultaneously the protein remains in the cytosol); R7G (when the amino acid residue is mutated, the protein is imported in mitochondria)
Molecular weight: 53000 Da (SDS-PAGE, fused with the GST tag the recombinant protein has a size of about 53000 Da)
Cloning: expressed in Escherichia coli BL21(DE3) cells
Purification: glutathione-Sepharose column chromatography
Names used: adenylate kinase 4; AK4 (isozyme)

Kladova, A.V.; Gavel, O.Y.; Zhadan, G.G.; Roig, M.G.; Shnyrov, V.L.; Bursakov, S.A. Zinc-, cobalt- and iron-chelated forms of adenylate kinase from the Gram-negative bacterium Desulfovibrio gigas (2009), Int. J. Biol. Macromol., 45, 524-531.
Organisms: Megalodesulfovibrio gigas
Protein: ak (C7U112)
Substrates and products: ATP + AMP -> ADP + ADP
Metals and ions: Co2+ (the recombinant enzyme can contain Co2+); Fe2+ (the recombinant enzyme can contain Fe2+); Mg2+ (required for activity); Zn2+ (the recombinant enzyme can contain Zn2+)
KM: 0.034 mM for ATP (Zn2+-containing recombinant adenylate kinase, in 50 mM Tris-HCl, pH 7.6, 100 mM KCl, 0.25 mM MgCl2); 0.04 mM for AMP (Co2+-containing recombinant adenylate kinase, in 50 mM Tris-HCl, pH 7.6, 100 mM KCl, 0.25 mM MgCl2); 0.046 mM for AMP (Zn2+-containing recombinant adenylate kinase, in 50 mM Tris-HCl, pH 7.6, 100 mM KCl, 0.25 mM MgCl2); 0.049 mM for ATP (Co2+-containing recombinant adenylate kinase, in 50 mM Tris-HCl, pH 7.6, 100 mM KCl, 0.25 mM MgCl2); 0.071 mM for AMP (Fe2+-containing recombinant adenylate kinase, in 50 mM Tris-HCl, pH 7.6, 100 mM KCl, 0.25 mM MgCl2); 0.076 mM for ATP (Fe2+-containing recombinant adenylate kinase, in 50 mM Tris-HCl, pH 7.6, 100 mM KCl, 0.25 mM MgCl2); 0.128 mM for ADP (Fe2+-containing recombinant adenylate kinase, in 50 mM Tris-HCl, pH 7.6, 100 mM KCl, 0.25 mM MgCl2); 0.165 mM for ADP (Zn2+-containing recombinant adenylate kinase, in 50 mM Tris-HCl, pH 7.6, 100 mM KCl, 0.25 mM MgCl2); 0.247 mM for ADP (Co2+-containing recombinant adenylate kinase, in 50 mM Tris-HCl, pH 7.6, 100 mM KCl, 0.25 mM MgCl2)
Molecular weight: 24700 Da (estimated from SDS-PAGE)
Temperature optimum: 32 °C (temperature optimum of Fe2+-containing adenylate kinase); 36 °C (temperature optima of Zn2+- and Co2+-containing adenylate kinase)
Thermal stability: 43.7-45.3 °C (the melting temperatures of Zn2+-, Co2+-, and Fe2+-containing recombinant adenylate kinases are at 45.3, 43.7, and 45.0°C, respectively)
Cloning: expressed in Escherichia coli BL21(DE3) cells
Purification: Blue Sepharose column chromatography and Superdex 75 gel filtration
Names used: ATP:AMP phosphotransferase

Tan, Y.W.; Hanson, J.A.; Yang, H. Direct Mg2+ binding activates adenylate kinase from Escherichia coli (2009), J. Biol. Chem., 284, 3306-3313.
Organisms: Escherichia coli
Substrates and products: ATP + AMP <=> ADP + ADP
Metals and ions: Mg2+ (direct Mg2+ binding activates adenylate kinase from Escherichia coli in addition to ATP-complexed Mg2+, Mg2+ can bind to adenylate kinase directly prior to AMP binding)
Purification: Affi-Gel Blue Gel column chromatography, Q-Sepharose column chromatography, and S-200 gel filtration

Albanese, A.; Battisti, E.; Vannoni, D.; Aceto, E.; Galassi, G.; Giglioni, S.; Tommassini, V.; Giordano, N. Alterations in adenylate kinase activity in human PBMCs after in vitro exposure to electromagnetic field: comparison between extremely low frequency electromagnetic field (ELF) and therapeutic application of a musically modulated electromagnetic field (TAMMEF) (2009), J. Biomed. Biotechnol., 2009, 717941.
Organisms: Homo sapiens
Substrates and products: ATP + AMP -> ADP + ADP
Expression: up-regulated (adenylate kinase activity is significantly higher after extremely low frequency electromagnetic field treatment with an increase of about 102% compared to control cells)
Source tissue: peripheral blood mononuclear cell

Russell, P.; Williams, A.; Marquez, K.; Hua, T.; Ehya, F.; Hardamon, C.; Tallman, T.; Valdez, P. Effect of ammonium, sodium, and potassium ions on rabbit muscle phosphofructokinase-1 and adenylate kinase activities (2009), J. Enzyme Inhib. Med. Chem., 24, 930-936.
Organisms: Oryctolagus cuniculus
Substrates and products: ATP + AMP -> ADP + ADP
Metals and ions: K+ (30 nM of AK loses about 75% of its activity but regains activity losses owing to the presence of monovalent salts like K+); Na+ (30 nM of AK loses about 75% of its activity but regains activity losses owing to the presence of monovalent salts like Na+); NH4+ (30 nM of AK loses about 75% of its activity but regains activity losses owing to the presence of monovalent salts like NH4+)
Inhibitors (-): ascorbate
Source tissue: muscle

Beckstein, O.; Denning, E.J.; Perilla, J.R.; Woolf, T.B. Zipping and unzipping of adenylate kinase: atomistic insights into the ensemble of open <--> closed transitions (2009), J. Mol. Biol., 394, 160-176.
Organisms: Escherichia coli
Substrates and products: ATP + AMP <=> ADP + ADP
Names used: ADK

Cukier, R.I. Apo adenylate kinase encodes its holo form: a principal component and varimax analysis (2009), J. Phys. Chem. B, 113, 1662-1672.
Organisms: Escherichia coli
Substrates and products: ATP + AMP <=> ADP + ADP
Metals and ions: Mg2+ (required for activity)
Names used: AKE

Figueiredo, V.C.; Feksa, L.R.; Wannmacher, C.M. Cysteamine prevents inhibition of adenylate kinase caused by cystine in rat brain cortex (2009), Metab. Brain Dis., 24, 723-731.
Organisms: Rattus norvegicus
Substrates and products: ATP + AMP <=> ADP + ADP
Inhibitors (-): cystine (adenylate kinase activity is diminished in the brain cortex of rats loaded with cystine dimethylester (0.0016 mg/g body weight), co-administration with cysteamine (0.00046 mg/g body weight) prevents inhibition of adenylate kinase caused by cystine)
Source tissue: brain cortex

Rahlfs, S.; Koncarevic, S.; Iozef, R.; Mailu, B.M.; Savvides, S.N.; Schirmer, R.H.; Becker, K. Myristoylated adenylate kinase-2 of Plasmodium falciparum forms a heterodimer with myristoyltransferase (2009), Mol. Biochem. Parasitol., 163, 77-84.
Organisms: Plasmodium falciparum
Protein: AK2 (Q14EL6)
Substrates and products: ATP + AMP -> ADP + ADP (the substrate pair ATP/AMP results in maximal activity); CTP + AMP -> CDP + ADP (15% activity compared to ATP); GTP + AMP -> GDP + ADP (8.4% activity compared to ATP); ITP + AMP -> IDP + ADP (7.2% activity compared to ATP); when replacing AMP by GMP, UMP or IMP the measured activity is less than 1%; UTP + AMP -> UDP + ADP (1.4% activity compared to ATP)
Inhibitors (-): P1,P5-(diadenosine-5')-pentaphosphate (adenylate kinase-specific inhibitor)
IC50: 0.2 mM for P1,P5-(diadenosine-5')-pentaphosphate
KM: 0.075 mM for ATP (recombinant adenylate kinase 2, in 110 mM TEA-HCl, pH 7.6, at 25°C); 0.29 mM for AMP (recombinant adenylate kinase 2, in 110 mM TEA-HCl, pH 7.6, at 25°C)
kcat: 5.4 s-1 for ATP (recombinant adenylate kinase 2, in 110 mM TEA-HCl, pH 7.6, at 25°C)
Specific activity: 10 µmol/min/mg (recombinant enzyme, in 110 mM TEA-HCl, pH 7.6, at 25°C)
Post-translational modification: acylation (at its N-terminus adenylate kinase 2 carries a predicted myristoylation sequence, this sequence is only present in adenylate kinase 2 of Plasmodium falciparum causing the severe tropical malaria and not in other malarial parasites, the modification significantly enhances the stability of the kinase)
Subunits: monomer (1 * 33000, recombinant adenylate kinase 2)
Molecular weight: 32500 Da (estimated from amino acid sequence); 33000 Da (1 * 33000, recombinant adenylate kinase 2); 34000 Da (estimated from SDS-PAGE)
pH optimum: 8
pI: 7.5 (estimated from amino acid sequence)
Cloning: coexpression of adenylate kinase 2 and N-myristoyltransferase in the presence of myristate in Escherichia coli strain C-41
Purification: Protino-Ni-TED column chromatography
Names used: adenylate kinase-2; AK2 (isozyme)